Taurine and hypotaurine metabolism in an organism that the file does not name
Subsystem of OptFlux repository model iCyj826, a genome-scale metabolic model of an organism that the file does not name. It holds 1 reaction and 1 gene.
The model file names no subsystems; reactions are grouped by the subsystem or pathway that their identifiers have in BiGG, VMH, KEGG or MetaCyc, so a group may be only a fragment of its pathway.

1. ATP:acetate phosphotransferase (rxn00225), EC 2.7.2.1
   ATP + Acetate <=> ADP + Acetylphosphate  (cytosol)
   Genes: Cyan7822_5235